Organism: Staphylococcus carnosus (strain TM300)

Sub-pathway: malonyl-CoA from acetyl-CoA
Step 1 of 1: Acetyl-coenzyme A carboxylase carboxyl transferase subunit alpha, gene accA (Sca_1305), UniProt B9DN95, EC 2.1.3.15
  N(6)-carboxybiotinyl-L-lysyl-[protein] + acetyl-CoA = N(6)-biotinyl-L-lysyl-[protein] + malonyl-CoA [RHEA:54728]
  Location: Cytoplasm
  Evidence for the pathway: by sequence model
Step 1 of 1: Acetyl-coenzyme A carboxylase carboxyl transferase subunit beta, gene accD (Sca_1306), UniProt B9DN96, EC 2.1.3.15
  N(6)-carboxybiotinyl-L-lysyl-[protein] + acetyl-CoA = N(6)-biotinyl-L-lysyl-[protein] + malonyl-CoA [RHEA:54728]
  Cofactors: Zn(2+)
  Location: Cytoplasm
  Evidence for the pathway: by sequence model

Pathway: malonyl-CoA biosynthesis (lipid metabolism) in Staphylococcus carnosus (strain TM300).
